Pathway: pentose phosphate pathway
Organism: Mycobacterium bovis (strain BCG / Pasteur 1173P2)

Class: Carbohydrate degradation

Sub-pathway: D-glyceraldehyde 3-phosphate and beta-D-fructose 6-phosphate from D-ribose 5-phosphate and D-xylulose 5-phosphate (non-oxidative stage)
Step 2 of 3: Transaldolase, gene tal (BCG_1509c), UniProt A1KIN7, EC 2.2.1.2
  D-sedoheptulose 7-phosphate + D-glyceraldehyde 3-phosphate = D-erythrose 4-phosphate + beta-D-fructose 6-phosphate [RHEA:17053]
  Location: Cytoplasm
  Evidence for the pathway: by sequence model
